MNXR106643: L-phenylalanine racemase (ATP-hydrolysing)

Reaction: diphosphate + H(+) + D-phenylalanine + AMP = ATP + L-phenylalanine + H2O
Mass and charge balanced.
EC numbers: 5.1.1.11 (phenylalanine racemase (ATP-hydrolyzing))

The same reaction in each source database:
- KEGG R00686 (L-phenylalanine racemase (ATP-hydrolysing)): ATP + L-Phenylalanine + H2O <=> AMP + Diphosphate + D-Phenylalanine
- MetaCyc 5.1.1.11-RXN: H2O + L-phenylalanine + ATP = H+ + D-phenylalanine + diphosphate + AMP
- Rhea 20201: L-phenylalanine + ATP + H2O = D-phenylalanine + AMP + diphosphate + H(+)
- ModelSEED rxn00485 (L-Phenylalanine racemase (ATP-hydrolysing); R00686; gramicidin S synthetase I; phenylalanine racemase; phenylalanine racemase (ATP-hydrolysing); phenylalanine racemase (adenosine triphosphate-hydrolysing)): H2O + ATP + L-Phenylalanine = PPi + AMP + 2 H+ + D-Phenylalanine
